HTH-type transcriptional regulator GadW (gadW, b3515, UniProt P63201)

Organism: Escherichia coli K-12 MG1655
General function: transcription, DNA-templated
Specific function: Depending on the conditions (growth phase and medium), acts as a positive or negative regulator of gadA and gadBC. Repression occurs directly or via the repression of the expression of gadX. Activation occurs directly by the binding of GadW to the gadA and gadBC promoters.

Gene Ontology:
Function: cellular response to DNA damage stimulus; DNA binding; protein-DNA complex; regulation of transcription, DNA-templated; sequence-specific DNA binding; sequence-specific DNA binding transcription factor activity; transcription, DNA-templated